Targeting HSF1 for cancer treatment: mechanisms and inhibitor development
Targeting HSF1 for cancer treatment: mechanisms and inhibitor development. Yeh Chin, et al. Theranostics. 2023;13(7):2281-2300. PMC10157728, F3

HSF1 is involved in multiple cellular functions. HSF1 is involved in various cellular functions to maintain normal physiological status. Moreover, some of these functions of HSF1 may also play an essential role in cancer development such as cell cycle regulation to control cell proliferation, cell death pathway activation, mitochondrial function, important to cope with the oxidative stress, tumor microenvironment (TME)-cancer crosstalk to promote malignancy, cellular metabolism related to the equilibrium between energy storage and expenditure, and immunology which is now mainstream for cancer therapy.
